Organism: Homo sapiens

Receptors in cell-cell communication lists:
1. TRPM2 (Transient receptor potential cation channel subfamily M member 2): listed by MEBOCOST; metabolite receptor

Ligand: 7-a,25-Dihydroxycholesterol